Operon: cotV to cotX operon
Species: Bacillus subtilis 168
Database: SubtiWiki

Genes in order:
1. cotV (BSU_11780): spore crust protein (insoluble fraction)
2. cotW (BSU_11770): spore crust protein (insoluble fraction)
3. cotX (BSU_11760): spore crust protein (insoluble fraction)

Activated by: gerE, spoIIID
Sigma factor: sigE, sigK
